2,2-bis(hydroxymethyl)-1-azabicyclo(2,2,2,)octan-3-one
organism not stated, Comparative Toxicogenomics Database, MeSH C451219

2,2-bis(hydroxymethyl)-1-azabicyclo(2,2,2,)octan-3-one results in increased activity of protein:
- TP53 (PMID 23152798)
